MNXR120067: reaction in the MetaNetX namespace

Reaction: Isozeaxanthin + 2 an oxidized ferredoxin [iron-sulfur] cluster + H2O = 4-hydroxy-all-trans-beta-carotene + 2 a reduced ferredoxin [iron-sulfur] cluster + 2 H(+) + O2
Mass and charge balanced.
Compounds:
- Isozeaxanthin (MNXM11929; chebi:176095), C40H56O2, charge 0, SMILES CC1=C(/C=C/C(C)=C/C=C/C(C)=C/C=C/C=C(C)/C=C/C=C(C)/C=C/C2=C(C)C(O)CCC2(C)C)C(C)(C)CCC1O
- an oxidized ferredoxin [iron-sulfur] cluster (MNXM178; metacycM:Oxidized-ferredoxins), Fe2S2*8, charge 2, SMILES [*][*][Fe+3]1([*][*])[S-2][Fe+3]([*][*])([*][*])[S-2]1
- H2O (WATER; mnx:WATER), H2O, charge 0, SMILES [H]O[H]
- 4-hydroxy-all-trans-beta-carotene (MNXM148288; chebi:140677), C40H56O, charge 0, SMILES CC1=C(/C=C/C(C)=C/C=C/C(C)=C/C=C/C=C(C)/C=C/C=C(C)/C=C/C2=C(C)C(O)CCC2(C)C)C(C)(C)CCC1
- a reduced ferredoxin [iron-sulfur] cluster (MNXM169; metacycM:Reduced-ferredoxins), Fe2S2*8, charge 1, SMILES [*][*][Fe+2]1([*][*])[S-2][Fe+3]([*][*])([*][*])[S-2]1
- H(+) (MNXM1; mnx:PROTON), H, charge 1, SMILES [H+]
- O2 (MNXM735438; chebi:15379), O2, charge 0, SMILES O=O
EC numbers: 1.14.15

The same reaction in each source database:
- MetaCyc RXN-16414: isocryptoxanthin + dioxygen + 2 a reduced ferredoxin [iron-sulfur] cluster + 2 H+ => isozeaxanthin + H2O + 2 an oxidized ferredoxin [iron-sulfur] cluster
